Organism: Mus musculus

Receptors in cell-cell communication lists:
Fzd1 (Frizzled-1): listed by CellTalkDB, NicheNet v1, OmniPath ligrecextra; predicted; stimulation; PMID 12676325
Lrp6 (Low-density lipoprotein receptor-related protein 6): listed by CellTalkDB, ConnectomeDB2025, NicheNet v1; inferred from the human pair; predicted; PMID 24316074, 12900447, 33545636
Fzd1+Lrp5: listed by CellChatDB v2, LIANA mouse consensus; WNT signalling; secreted signaling; KEGG: mmu04310; PMID 23209147
Fzd1+Lrp6: listed by CellChatDB v2, LIANA mouse consensus; WNT signalling; secreted signaling; KEGG: mmu04310; PMID 23209147
Fzd10+Lrp5: listed by CellChatDB v2, LIANA mouse consensus; WNT signalling; secreted signaling; KEGG: mmu04310; PMID 23209147
Fzd10+Lrp6: listed by CellChatDB v2, LIANA mouse consensus; WNT signalling; secreted signaling; KEGG: mmu04310; PMID 23209147
Fzd2+Lrp5: listed by CellChatDB v2, LIANA mouse consensus; WNT signalling; secreted signaling; KEGG: mmu04310; PMID 23209147
Fzd2+Lrp6: listed by CellChatDB v2, LIANA mouse consensus; WNT signalling; secreted signaling; KEGG: mmu04310; PMID 23209147
Fzd3+Lrp5: listed by CellChatDB v2, LIANA mouse consensus; WNT signalling; secreted signaling; KEGG: mmu04310; PMID 23209147
Fzd3+Lrp6: listed by CellChatDB v2, LIANA mouse consensus; WNT signalling; secreted signaling; KEGG: mmu04310; PMID 23209147
Fzd4 (Frizzled-4): listed by CellTalkDB, ConnectomeDB2025; inferred from the human pair; PMID 17158104, 28733458
Fzd4+Lrp5: listed by CellChatDB v2, LIANA mouse consensus; WNT signalling; secreted signaling; KEGG: mmu04310; PMID 23209147
Fzd4+Lrp6: listed by CellChatDB v2, LIANA mouse consensus; WNT signalling; secreted signaling; KEGG: mmu04310; PMID 23209147
Fzd5 (Frizzled-5): listed by CellTalkDB, ConnectomeDB2025; inferred from the human pair; PMID 28733458
Fzd5+Lrp5: listed by CellChatDB v2, LIANA mouse consensus; WNT signalling; secreted signaling; KEGG: mmu04310; PMID 23209147
Fzd5+Lrp6: listed by CellChatDB v2, LIANA mouse consensus; WNT signalling; secreted signaling; KEGG: mmu04310; PMID 23209147
Fzd6+Lrp5: listed by CellChatDB v2, LIANA mouse consensus; WNT signalling; secreted signaling; KEGG: mmu04310; PMID 23209147
Fzd6+Lrp6: listed by CellChatDB v2, LIANA mouse consensus; WNT signalling; secreted signaling; KEGG: mmu04310; PMID 23209147
Fzd7 (Frizzled-7): listed by CellTalkDB, NicheNet v1; predicted; PMID 27641648
Fzd7+Lrp5: listed by CellChatDB v2, LIANA mouse consensus; WNT signalling; secreted signaling; KEGG: mmu04310; PMID 23209147
Fzd7+Lrp6: listed by CellChatDB v2, LIANA mouse consensus; WNT signalling; secreted signaling; KEGG: mmu04310; PMID 23209147
Fzd8 (Frizzled-8): listed by ConnectomeDB2025, NicheNet v1; inferred from the human pair; predicted; PMID 28733458
Fzd8+Lrp5: listed by CellChatDB v2, LIANA mouse consensus; WNT signalling; secreted signaling; KEGG: mmu04310; PMID 23209147
Fzd8+Lrp6: listed by CellChatDB v2, LIANA mouse consensus; WNT signalling; secreted signaling; KEGG: mmu04310; PMID 23209147
Fzd9+Lrp5: listed by CellChatDB v2, LIANA mouse consensus; WNT signalling; secreted signaling; KEGG: mmu04310; PMID 23209147
Fzd9+Lrp6: listed by CellChatDB v2, LIANA mouse consensus; WNT signalling; secreted signaling; KEGG: mmu04310; PMID 23209147
Lrp5 (Low-density lipoprotein receptor-related protein 5): listed by NicheNet v1, OmniPath ligrecextra; predicted; stimulation; PMID 32196115, 15578921, 23209147
Ptk7 (Inactive tyrosine-protein kinase 7): listed by CellTalkDB, ConnectomeDB2025; inferred from the human pair; PMID 21772251
Frzb (Secreted frizzled-related protein 3): listed by NicheNet v1; predicted
Fzd2 (Frizzled-2): listed by NicheNet v1; predicted
Fzd3 (Frizzled-3): listed by NicheNet v1; predicted
Ror2 (Tyrosine-protein kinase transmembrane receptor ROR2): listed by ConnectomeDB2025; inferred from the human pair; PMID 30060804
Sfrp1 (Secreted frizzled-related protein 1): listed by NicheNet v1; predicted

Ligand: Wnt8a
Protein name: Protein Wnt-8a